Text mining of the figure suggests these Homo sapiens genes: EIF4E, MTOR, RHEB, TSC2, TSC1, ACLY, FASN, ACY1

Caption: PCa cells are characterized by exacerbation of lipogenesis associated with hyperactivation of mTOR pathway. Activation of AMPK can inhibit these pathways by direct phosphorylation of key lipogenic enzymes [ACC, in particular isoform 1, HMG-CoA reductase} and key kinases (the complex TSC1/TSC2 and the mTOR-associated factor Raptor) or by regulating transcription through SREBP1c. Red and black arrows indicate activation and inhibition, respectively. Tumor suppressor genes are represented in violet hexagonal boxes. AMPK= AMP-activated protein kinase, SREBP1c= Sterol regulatory element binding protein-1c, ACLY=ATP citrate lyase, ACC= Acetyl-CoA carboxylase, FASN= Fatty acid synthase, HMG-CoA reductase=3-Hydroxy-3-methyl-glutaryl-CoA reductase, MAPK= mitogen-activated protein kinase, PI3K= phosphatidylinositol-3-kinase, PTEN= phosphatase and tensin homolog, TSC2/TSC1= tuberous sclerosis complex 1/2, RHEB= Ras homolog enriched in brain, mTOR= mammalian target of rapamycin, 4EBP1= 4E-binding protein 1, S6K1= S6 kinase 1, eiF4E= Eukaryotic translation initiation factor 4, GF=growth factors.
Paper: New strategies in Prostate Cancer: targeting lipogenic pathways and the energy sensor AMPK. Giorgia Zadra, et al. Clin Cancer Res. ;16(13):3322-3328. PMC3176306, Figure 1
Pathway figure: New strategies in Prostate Cancer: targeting lipogenic pathways and the energy sensor AMPK
